MNXR163175: Ursodeoxycholic acid sulfotransferase

Reaction: adenosine 3',5'-bisphosphate (MNXM1103458) + Ursodeoxycholic acid 3-sulfate (MNXM1363638) = 3'-phosphoadenylyl sulfate (MNXM1104555) + H(+) (MNXM1) + ursodeoxycholate (MNXM728837)
Mass and charge balanced.
Compounds:
- adenosine 3',5'-bisphosphate (MNXM1103458; chebi:58343), C10H11N5O10P2, charge -4, SMILES NC1=NC=NC2=C1N=CN2[C@@H]1O[C@H](COP(=O)([O-])[O-])[C@@H](OP(=O)([O-])[O-])[C@H]1O
- Ursodeoxycholic acid 3-sulfate (MNXM1363638; chebi:89499), C24H40O7S, charge 0, SMILES C[C@H](CCC(=O)O)[C@H]1CC[C@H]2[C@@H]3[C@@H](O)CC4C[C@@H](OS(=O)(=O)O)CC[C@]4(C)[C@H]3CC[C@]12C
- 3'-phosphoadenylyl sulfate (MNXM1104555; chebi:58339), C10H11N5O13P2S, charge -4, SMILES NC1=NC=NC2=C1N=CN2[C@@H]1O[C@H](COP(=O)([O-])OS(=O)(=O)[O-])[C@@H](OP(=O)([O-])[O-])[C@H]1O
- H(+) (MNXM1; mnx:PROTON), H, charge 1, SMILES [H+]
- ursodeoxycholate (MNXM728837; chebi:78604), C24H39O4, charge -1, SMILES C[C@H](CCC(=O)[O-])[C@H]1CC[C@H]2[C@@H]3[C@@H](O)C[C@@H]4C[C@H](O)CC[C@]4(C)[C@H]3CC[C@]12C

The same reaction in each source database:
- BiGG UDCASULT (Ursodeoxycholic acid sulfotransferase): H+ + Adenosine 3',5'-bisphosphate + Ursodeoxycholic acid 3-sulfate = 3'-Phosphoadenylyl sulfate + Ursodeoxycholate
